# 5'-Phosphoguanylyl(3'->5')guanosine
KEGG compound C18076

## Properties
* Formula: C20H26N10O15P2
* Exact mass: 708.1054
* Mol weight: 708.43

## Reactions
* 3',5'-Cyclic diGMP + H2O <=> 5'-Phosphoguanylyl(3'->5')guanosine (R08991, EC 3.1.4.52)

## Pathways
* Biofilm formation - Pseudomonas aeruginosa (map02025)
* Biofilm formation - Vibrio cholerae (map05111)

## Cross-references
* PubChem: 96024293
* NIKKAJI: J2.585.053J
